MNXR113722: paspaline,NADPH:oxygen oxidoreductase

Reaction: paspaline + 2 H(+) + 2 O2 + 2 NADPH = Paspaline B + 2 NADP(+) + 3 H2O
Mass and charge balanced.
Compounds:
- paspaline (MNXM1100318; chebi:181371), C28H39NO2, charge 0, SMILES CC(C)(O)[C@@H]1CC[C@]2(C)[C@H](CC[C@@]3(C)[C@H]2CC[C@H]2CC4=C(NC5=C4C=CC=C5)[C@@]23C)O1
- H(+) (MNXM1; mnx:PROTON), H, charge 1, SMILES [H+]
- O2 (MNXM735438; chebi:15379), O2, charge 0, SMILES O=O
- NADPH (MNXM738702; chebi:57783), C21H26N7O17P3, charge -4, SMILES NC(=O)C1=CN([C@@H]2O[C@H](COP(=O)([O-])OP(=O)([O-])OC[C@H]3O[C@@H](N4C=NC5=C4N=CN=C5N)[C@H](OP(=O)([O-])[O-])[C@@H]3O)[C@@H](O)[C@H]2O)C=CC1
- Paspaline B (MNXM1100343; chebi:181376), C28H37NO3, charge 0, SMILES CC(C)(O)[C@@H]1CC[C@]2(C=O)[C@H](CC[C@@]3(C)[C@H]2CC[C@H]2CC4=C(NC5=C4C=CC=C5)[C@@]23C)O1
- NADP(+) (MNXM5; chebi:58349), C21H25N7O17P3, charge -3, SMILES NC(=O)C1=CC=C[N+]([C@@H]2O[C@H](COP(=O)([O-])OP(=O)([O-])OC[C@H]3O[C@@H](N4C=NC5=C4N=CN=C5N)[C@H](OP(=O)([O-])[O-])[C@@H]3O)[C@@H](O)[C@H]2O)=C1
- H2O (WATER; mnx:WATER), H2O, charge 0, SMILES [H]O[H]
EC numbers: 1.14.13.-

The same reaction in each source database:
- KEGG R10371 (paspaline,NADPH:oxygen oxidoreductase): Paspaline + 2 NADPH + 2 H+ + 2 Oxygen <=> Paspaline B + 2 NADP+ + 3 H2O
- ModelSEED rxn40190 (paspaline,NADPH:oxygen oxidoreductase): 2 NADPH + 2 O2 + 2 H+ + Paspaline = 3 H2O + 2 NADP + Paspaline B
